Relations of Homo sapiens UGT2B4 in Comparative Toxicogenomics Database, through Pathway Commons
Pathway Commons computed the links between genes from records about chemicals. Many just mean that two genes share a chemical or a treatment in the cited papers.

UGT2B4 catalyses a step that follows the step catalysed by CYP3A4 [PMID 1909626, 19487251, 36473578]; SLC22A11 [PMID 12388633, 15843492]; SLC22A6 [PMID 12388633, 15843492]; SLC22A9 [PMID 12388633, 15843492].
UGT2B4 controls consumption of 4-methylumbelliferone [PMID 31812603, 33290829]; amobarbital [PMID 15013842]; bisphenol A [PMID 18990428]; carvedilol [PMID 14744946]; deoxynivalenol [PMID 24927789]; estriol [PMID 1909626, 8333863, 9295054, 11300766, 15117964]; farnesol [PMID 15320866]; flurbiprofen [PMID 15843492]; gingerol [PMID 25393417]; hyodeoxycholic acid [PMID 1909626]; ibuprofen [PMID 15843492]; ketoprofen [PMID 15843492]; mono(2-ethylhexyl) phthalate [PMID 27071666]; naproxen [PMID 15843492]; sarpogrelate [PMID 23704698].
UGT2B4 controls production of 4-methylumbelliferone beta-D-glucuronide [PMID 31812603, 33290829].
UGT2B4 is affected by (+)-catechin [PMID 35868516]; 17beta-estradiol [PMID 20106945]; 2,3,7,8-tetrachlorodibenzodioxine [PMID 20106945, 21632981]; 4-methylumbelliferone [PMID 26875642]; Aflatoxin B2 alpha [PMID 30157460]; Aroclor 1254 [PMID 17851650]; Licochalcone A [PMID 26875642]; aflatoxin B1 [PMID 20106945, 27153756, 30157460]; amentoflavone [PMID 29470958]; atazanavir sulfate [PMID 32152650]; beclomethasone [PMID 15370884]; belinostat [PMID 33290829]; benzo[a]pyrene [PMID 20106945, 21632981, 27901495, 32234424]; bosentan [PMID 29761207]; caffeic acid [PMID 35868516]; chenodeoxycholic acid [PMID 17058234, 27174168, 32152650, 33819548]; chlorogenic acid [PMID 35868516]; copper(II) sulfate [PMID 19549813]; cyclosporin A [PMID 20106945, 21632981, 25562108, 27989131, 32152650, 32253466]; cylindrospermopsin [PMID 30905859]; deoxycholic acid [PMID 32152650, 33819548]; dicrotophos [PMID 28302478]; doxorubicin [PMID 16404146]; fenofibrate [PMID 17058234]; folic acid [PMID 21867686].
UGT2B4 is affected by glycochenodeoxycholic acid [PMID 32152650, 33819548]; glycocholic acid [PMID 32152650, 33819548]; glycodeoxycholic acid [PMID 32152650, 33819548]; nefazodone [PMID 32152650]; p-Coumaric acid [PMID 35868516]; p-coumaric acid [PMID 35868516]; paracetamol [PMID 29067470, 33819548]; perfluorooctane-1-sulfonic acid [PMID 32253466]; perfluorooctanoic acid [PMID 32253466]; phenobarbital [PMID 19084549]; phloretin [PMID 35868516]; phlorizin [PMID 35868516]; procyanidin B2 [PMID 35868516]; pterostilbene [PMID 31812603]; quercetin [PMID 21632981]; sodium arsenite [PMID 29301061]; tartrazine [PMID 33819548]; triclosan [PMID 34681664]; tris(2-butoxyethyl) phosphate [PMID 29024780]; urethane [PMID 28818685].